GATA2 (GATA binding protein 2)
Signalling relations curated in SPIKE. Organism: Homo sapiens.

Upstream: MAPK1 activates (+) GATA2 by phosphorylation [Towatari 1995, PMID 7876160]
Interacts with: PML (IP) [PMID 16189514]; ZBTB16 (IP) [PMID 11964310, 16189514]; HDAC3 (IP) [PMID 16189514]; HHEX [PMID 15016828]; RARA (IP) [PMID 16713569]